Protein: ARID4B (AT-rich interaction domain 4B)
Species: Homo sapiens
Database: PhosphoSitePlus regulatory sites
Protein type: DNA-binding
UniProt: Q4LE39

Modified sites with a known effect (2):
- K429 sumoylation: NVKEIKVkEENETEI | process: cell cycle regulation; cell growth, inhibited; transcription, inhibited | PMID 16479010
- K440 sumoylation: ETEIKEIkMEEERNI | process: cell cycle regulation; cell growth, inhibited; transcription, inhibited | PMID 16479010
